C7 (Homo sapiens): relations recorded in Comparative Toxicogenomics Database
This database curates links between chemicals and genes. Its gene-to-gene pairs are inferred by rule, often only because both genes are linked to the same chemical, so the cited papers may not show a direct effect.

C7 has its state changed by SLC8A1 [PMID 10329968, 23896426].
C7 is affected by 2,2',4,4'-Tetrabromodiphenyl ether [PMID 31675489]; Arsenic [PMID 28793237]; BKM120 [PMID 36139627]; Mecamylamine [PMID 16949557]; Nicotine [PMID 16949557]; Zinc deficiency [PMID 18356318]; benzo[a]pyrene [PMID 27901495, 30157460]; bisphenol A [PMID 31675489]; crocidolite asbestos [PMID 29553831]; dimethylarsinic acid [PMID 28793237]; folic acid [PMID 21867686]; hydrogen peroxide [PMID 21179406]; nickel atom [PMID 25583101]; paracetamol [PMID 21420995]; silicon dioxide [PMID 23806026, 25895662]; sotorasib [PMID 36139627]; sunitinib [PMID 31533062]; trametinib [PMID 36139627]; triclosan [PMID 30510588]; tris(2-chloroethyl) phosphate [PMID 29143341]; tubocurarine [PMID 16949557].